Organism: Plasmodium falciparum 3D7
Source: Malaria Parasite Metabolic Pathways (MPMP)

Roles in the map and the genes that fill them:
- Alveolins: PF3D7_0304000 (inner membrane complex protein 1a, putative); PF3D7_0304100 (inner membrane complex protein 1e, putative); PF3D7_0525800 (inner membrane complex protein 1g, putative); PF3D7_0621400 (Pf77 protein inner membrane complex protein 1j, putative); PF3D7_0708600 (inner membrane complex protein 1d, putative); PF3D7_0823500 (inner membrane complex protein 1i); PF3D7_1003600 (inner membrane complex protein 1c, putative); PF3D7_1221400 (inner membrane complex protein 1h, putative); PF3D7_1351700 (inner membrane complex protein 1f, putative)
- GAP45: PF3D7_1222700 (glideosome-associated protein 45)
- GAP50 (EC 3.1.3.2): PF3D7_0918000 (glideosome-associated protein 50 secreted acid phosphatase)
- GAPM: PF3D7_0423500 (glideosome associated protein with multiple membrane spans 2); PF3D7_0522600 (magnesium transporter NIPA, putative); PF3D7_1323700 (glideosome associated protein with multiple membrane spans 1); PF3D7_1406800 (glideosome associated protein with multiple membrane spans 3)
- IMC: PF3D7_0510300 (stripes inner membrane complex protein, putative); PF3D7_0525800 (inner membrane complex protein 1g, putative); PF3D7_1011000 (inner membrane complex sub-compartment protein 1); PF3D7_1028900 (inner membrane complex protein 1m, putative); PF3D7_1141900 (inner membrane complex protein 1b, putative); PF3D7_1341500 (inner membrane complex suture component, putative); PF3D7_1341800 (conserved Plasmodium protein, unknown function); PF3D7_1345600 (inner membrane complex protein); PF3D7_1417000 (inner membrane complex protein 1l, putative); PF3D7_1431900 (inner membrane complex suture component, putative); PF3D7_1447500 (inner membrane complex protein, putative); PF3D7_1460600 (inner membrane complex sub-compartment protein 3)
- MTIP: PF3D7_1246400 (myosin a-tail interacting protein)
- MyoA: PF3D7_1342600 (myosin A)
- PhiL1: PF3D7_0109000 (photosensitized INA-labeled protein PHIL1)
- PIP1: PF3D7_1355600 (phil1 interacting protein PhIP)
- Suture: PF3D7_1431900 (inner membrane complex suture component, putative)

Pathway name: Gametocyte IMC and plate formation

Category: Genetic Information Processing > Gametocytogenesis
